The Mb maturation process
Myoglobin maturation is driven by the hsp90 chaperone machinery and by soluble guanylyl cyclase. Arnab Ghosh, et al. FASEB J. 2019 Sep;33(9):9885-9896. PMC6704453, Figure 8

Model of the Mb maturation process. Immature apo-Mb is bound directly to hsp90 in cells and during its maturation is part of a dynamic protein complex that can also contain hsp70 and the cochaperones STIP1, Aha1, Cdc37, and Aarsd1. The heme insertion into apo-Mb is blocked by hsp90 inhibitors and is stimulated when cells contain an active sGC-cGMP signaling pathway.

Text mining of the figure suggests these Homo sapiens genes: MB, CDC37, AARSD1, STIP1
